3-oxo-1,1-diphenyltetrahydrooxazolo(3,4-a)pyrazine-7-carboxylic acid 4-fluorobenzylamide
organism not stated, Comparative Toxicogenomics Database, MeSH C529493

Interactions in context:
- 3-oxo-1,1-diphenyltetrahydrooxazolo(3,4-a)pyrazine-7-carboxylic acid 4-fluorobenzylamide binds to and results in decreased activity of NPSR1 protein (PMID 20974945)
